MNXR160742: Phosphatidylinositol-4-phosphate 5-kinase (16:0/16:0)

Reaction: 1-Phosphatidyl-1D-myo-inositol 4,5-bisphosphate(16:0/16:0) (MNXM1093646) + ADP (MNXM40333) = 1-Phosphatidyl-1D-myo-inositol 4-phosphate(16:0/16:0) (MNXM1093664) + ATP (MNXM3)
Not balanced or not checked.

The same reaction in each source database:
- BiGG PI4P5K_PALM_PALM_c (Phosphatidylinositol-4-phosphate 5-kinase (16:0/16:0)): ADP C10H12N5O10P2 + H+ + 1-Phosphatidyl-1D-myo-inositol 4,5-bisphosphate(16:0/16:0) = ATP C10H12N5O13P3 + 1-Phosphatidyl-1D-myo-inositol 4-phosphate(16:0/16:0)
